MNXR194084: 3,4-dihydroxybenzoate--[aryl-carrier protein] ligase

Reaction: holo-[aryl-carrier protein] + 3,4-dihydroxybenzoate + ATP = 3,4-dihydroxybenzoyl-[aryl-carrier protein] + diphosphate + AMP
Not balanced or not checked.
Compounds:
- holo-[aryl-carrier protein] (MNXM1134978; rheaG:15903)
- 3,4-dihydroxybenzoate (MNXM1137687; chebi:36241), C7H5O4, charge -1, SMILES O=C([O-])C1=CC(O)=C(O)C=C1
- ATP (MNXM3; chebi:30616), C10H12N5O13P3, charge -4, SMILES NC1=NC=NC2=C1N=CN2[C@@H]1O[C@H](COP(=O)([O-])OP(=O)([O-])OP(=O)([O-])[O-])[C@@H](O)[C@H]1O
- 3,4-dihydroxybenzoyl-[aryl-carrier protein] (MNXM1134980; rheaG:15941)
- diphosphate (MNXM11; chebi:33019), HO7P2, charge -3, SMILES [H]OP(=O)([O-])OP(=O)([O-])[O-]
- AMP (MNXM728294; chebi:456215), C10H12N5O7P, charge -2, SMILES NC1=NC=NC2=C1N=CN2[C@@H]1O[C@H](COP(=O)([O-])[O-])[C@@H](O)[C@H]1O
EC numbers: 6.2.1.62 (3,4-dihydroxybenzoate--[aryl-carrier protein] ligase)

The same reaction in each source database:
- Rhea 62460: holo-[aryl-carrier protein] + 3,4-dihydroxybenzoate + ATP = 3,4-dihydroxybenzoyl-[aryl-carrier protein] + AMP + diphosphate
